MNXR192565: reaction in the MetaNetX namespace

Reaction: (+)-6-hydroxypinoresinol (MNXM1112445) + a reduced two electron carrier (MNXM36) = (+)-pinoresinol (MNXM5999) + Acceptor (MNXM8975) + H2O (WATER)
Not balanced or not checked.
Compounds:
- (+)-6-hydroxypinoresinol (MNXM1112445; chebi:155844), C20H22O7, charge 0, SMILES COC1=C(O)C=CC([C@H]2OC[C@H]3[C@@H]2CO[C@]3(O)C2=CC(OC)=C(O)C=C2)=C1
- a reduced two electron carrier (MNXM36; metacycM:Donor-H2), H4*, charge 0, SMILES [H][*]([H])([H])[H]
- (+)-pinoresinol (MNXM5999; chebi:40), C20H22O6, charge 0, SMILES COC1=C(O)C=CC([C@H]2OC[C@H]3[C@@H]2CO[C@@H]3C2=CC(OC)=C(O)C=C2)=C1
- Acceptor (MNXM8975; keggC:C00028)
- H2O (WATER; mnx:WATER), H2O, charge 0, SMILES [H]O[H]

The same reaction in each source database:
- ModelSEED rxn42641: H2O + (+)-Pinoresinol + Acceptor = Donor-H2 + (+)-6-hydroxypinoresinol
